SynGO synapse annotation of Kctd12
Organism: Mus musculus
Type: Gene Ontology causal activity model
Rationale: - K+-channel tetramerization domain-containing proteins (KCTDs) are auxiliary GABAB receptor (GBR) subunits. - Experiments were performed at the synaptic connection from medial habenula (MHb) to interpeduncular nucleus (IPN). -Using pre-embedding immunogold labeling, imaged with TEM, KCTD12 showed "particles for KCTD12 were found mostly on the postsynaptic side of asymmetrical synapses and only few synapses exhibited presynaptic KCTD12 labeling along synaptic and extrasynaptic membrane (Figure 3D, Figure 3 - figure supplement 2)" - Figure 2B: immunolabeling of WT and KCTD12 KO mice shows antibody specificity. Experimental description: Wild-type C57BL/6J mice(Jax, Bar Harbor, ME; #000664) purchased from Jackson Laboratory. BTB/POZ domain-containing protein KCTD12. Antibody: rabbit anti-KCTD12 (1 ug/ul, 1 O/N, Bettler lab, Univ. Basel)

Annotated activities:
1. activity of Kctd12 [PMID 33913808]
   occurs in: presynaptic active zone membrane [PMID 33913808]

Gene products: Kctd12